HIRA (Homo sapiens): relations recorded in PhosphoSitePlus

HIRA has its phosphorylation controlled by CDK2 [PMID 11238922, 19413330, 23186163, 25850435].